Chlordan (part 1 of 3)
Gadus morhua, Comparative Toxicogenomics Database, MeSH D002706

Interactions in context:
- [Aroclors co-treated with Hydrocarbons, Chlorinated co-treated with Hexachlorocyclohexane co-treated with Toxaphene co-treated with Chlordan] results in increased expression of AACS mRNA (PMID 37528559)
- [Aroclors co-treated with Hydrocarbons, Chlorinated co-treated with Hexachlorocyclohexane co-treated with Toxaphene co-treated with Chlordan] results in increased expression of AAMP mRNA (PMID 37528559)
- [Aroclors co-treated with Hydrocarbons, Chlorinated co-treated with Hexachlorocyclohexane co-treated with Toxaphene co-treated with Chlordan] results in increased expression of AAR2 mRNA (PMID 37528559)
- [Aroclors co-treated with Hydrocarbons, Chlorinated co-treated with Hexachlorocyclohexane co-treated with Toxaphene co-treated with Chlordan] results in increased expression of ABCA1B mRNA (PMID 37528559)
- [Aroclors co-treated with Hydrocarbons, Chlorinated co-treated with Hexachlorocyclohexane co-treated with Toxaphene co-treated with Chlordan] results in increased expression of ABCF1 mRNA (PMID 37528559)
- [Aroclors co-treated with Hydrocarbons, Chlorinated co-treated with Hexachlorocyclohexane co-treated with Toxaphene co-treated with Chlordan] results in decreased expression of ACACB mRNA (PMID 37528559)
- [Aroclors co-treated with Hydrocarbons, Chlorinated co-treated with Hexachlorocyclohexane co-treated with Toxaphene co-treated with Chlordan] results in increased expression of ACAD9 mRNA (PMID 37528559)
- [Aroclors co-treated with Hydrocarbons, Chlorinated co-treated with Hexachlorocyclohexane co-treated with Toxaphene co-treated with Chlordan] results in increased expression of ADPGK2 mRNA (PMID 37528559)
- [Aroclors co-treated with Hydrocarbons, Chlorinated co-treated with Hexachlorocyclohexane co-treated with Toxaphene co-treated with Chlordan] results in increased expression of AHSA1B mRNA (PMID 37528559)
- [Aroclors co-treated with Hydrocarbons, Chlorinated co-treated with Hexachlorocyclohexane co-treated with Toxaphene co-treated with Chlordan] results in increased expression of AKTIP mRNA (PMID 37528559)
- [Aroclors co-treated with Hydrocarbons, Chlorinated co-treated with Hexachlorocyclohexane co-treated with Toxaphene co-treated with Chlordan] results in increased expression of ALG5 mRNA (PMID 37528559)
- [Aroclors co-treated with Hydrocarbons, Chlorinated co-treated with Hexachlorocyclohexane co-treated with Toxaphene co-treated with Chlordan] results in decreased expression of AMACR mRNA (PMID 37528559)
- [Aroclors co-treated with Hydrocarbons, Chlorinated co-treated with Hexachlorocyclohexane co-treated with Toxaphene co-treated with Chlordan] results in decreased expression of ANKS3 mRNA (PMID 37528559)
- [Aroclors co-treated with Hydrocarbons, Chlorinated co-treated with Hexachlorocyclohexane co-treated with Toxaphene co-treated with Chlordan] results in increased expression of AP3B1A mRNA (PMID 37528559)
- [Aroclors co-treated with Hydrocarbons, Chlorinated co-treated with Hexachlorocyclohexane co-treated with Toxaphene co-treated with Chlordan] results in increased expression of AP3M2 mRNA (PMID 37528559)
- [Aroclors co-treated with Hydrocarbons, Chlorinated co-treated with Hexachlorocyclohexane co-treated with Toxaphene co-treated with Chlordan] results in increased expression of AP3S1 mRNA (PMID 37528559)
- [Aroclors co-treated with Hydrocarbons, Chlorinated co-treated with Hexachlorocyclohexane co-treated with Toxaphene co-treated with Chlordan] results in increased expression of APH1B mRNA (PMID 37528559)
- [Aroclors co-treated with Hydrocarbons, Chlorinated co-treated with Hexachlorocyclohexane co-treated with Toxaphene co-treated with Chlordan] results in decreased expression of APLNRA mRNA (PMID 37528559)
- [Aroclors co-treated with Hydrocarbons, Chlorinated co-treated with Hexachlorocyclohexane co-treated with Toxaphene co-treated with Chlordan] results in increased expression of ARCN1B mRNA (PMID 37528559)
- [Aroclors co-treated with Hydrocarbons, Chlorinated co-treated with Hexachlorocyclohexane co-treated with Toxaphene co-treated with Chlordan] results in decreased expression of ARFIP1 mRNA (PMID 37528559)
- [Aroclors co-treated with Hydrocarbons, Chlorinated co-treated with Hexachlorocyclohexane co-treated with Toxaphene co-treated with Chlordan] results in decreased expression of ARHGEF11 mRNA (PMID 37528559)
- [Aroclors co-treated with Hydrocarbons, Chlorinated co-treated with Hexachlorocyclohexane co-treated with Toxaphene co-treated with Chlordan] results in increased expression of ARL8BA mRNA (PMID 37528559)
- [Aroclors co-treated with Hydrocarbons, Chlorinated co-treated with Hexachlorocyclohexane co-treated with Toxaphene co-treated with Chlordan] results in increased expression of ASAH1B mRNA (PMID 37528559)
- [Aroclors co-treated with Hydrocarbons, Chlorinated co-treated with Hexachlorocyclohexane co-treated with Toxaphene co-treated with Chlordan] results in increased expression of ASCC3 mRNA (PMID 37528559)
- [Aroclors co-treated with Hydrocarbons, Chlorinated co-treated with Hexachlorocyclohexane co-treated with Toxaphene co-treated with Chlordan] results in increased expression of ASNS mRNA (PMID 37528559)
- [Aroclors co-treated with Hydrocarbons, Chlorinated co-treated with Hexachlorocyclohexane co-treated with Toxaphene co-treated with Chlordan] results in increased expression of ATAD3 mRNA (PMID 37528559)
- [Aroclors co-treated with Hydrocarbons, Chlorinated co-treated with Hexachlorocyclohexane co-treated with Toxaphene co-treated with Chlordan] results in increased expression of ATP11C mRNA (PMID 37528559)
- [Aroclors co-treated with Hydrocarbons, Chlorinated co-treated with Hexachlorocyclohexane co-treated with Toxaphene co-treated with Chlordan] results in increased expression of ATP13A1 mRNA (PMID 37528559)
- [Aroclors co-treated with Hydrocarbons, Chlorinated co-treated with Hexachlorocyclohexane co-treated with Toxaphene co-treated with Chlordan] results in increased expression of ATP2A2B mRNA (PMID 37528559)
- [Aroclors co-treated with Hydrocarbons, Chlorinated co-treated with Hexachlorocyclohexane co-treated with Toxaphene co-treated with Chlordan] results in increased expression of ATP6AP2 mRNA (PMID 37528559)
- [Aroclors co-treated with Hydrocarbons, Chlorinated co-treated with Hexachlorocyclohexane co-treated with Toxaphene co-treated with Chlordan] results in increased expression of ATP6V0B mRNA (PMID 37528559)
- [Aroclors co-treated with Hydrocarbons, Chlorinated co-treated with Hexachlorocyclohexane co-treated with Toxaphene co-treated with Chlordan] results in increased expression of ATP6V1AB mRNA (PMID 37528559)
- [Aroclors co-treated with Hydrocarbons, Chlorinated co-treated with Hexachlorocyclohexane co-treated with Toxaphene co-treated with Chlordan] results in increased expression of ATP6V1BA mRNA (PMID 37528559)
- [Aroclors co-treated with Hydrocarbons, Chlorinated co-treated with Hexachlorocyclohexane co-treated with Toxaphene co-treated with Chlordan] results in decreased expression of ATXN2 mRNA (PMID 37528559)
- [Aroclors co-treated with Hydrocarbons, Chlorinated co-treated with Hexachlorocyclohexane co-treated with Toxaphene co-treated with Chlordan] results in increased expression of BACE2 mRNA (PMID 37528559)
- [Aroclors co-treated with Hydrocarbons, Chlorinated co-treated with Hexachlorocyclohexane co-treated with Toxaphene co-treated with Chlordan] results in increased expression of BCAS2 mRNA (PMID 37528559)
- [Aroclors co-treated with Hydrocarbons, Chlorinated co-treated with Hexachlorocyclohexane co-treated with Toxaphene co-treated with Chlordan] results in increased expression of BMS1 mRNA (PMID 37528559)
- [Aroclors co-treated with Hydrocarbons, Chlorinated co-treated with Hexachlorocyclohexane co-treated with Toxaphene co-treated with Chlordan] results in decreased expression of BRF1B mRNA (PMID 37528559)
- [Aroclors co-treated with Hydrocarbons, Chlorinated co-treated with Hexachlorocyclohexane co-treated with Toxaphene co-treated with Chlordan] results in increased expression of BRI3BP mRNA (PMID 37528559)
- [Aroclors co-treated with Hydrocarbons, Chlorinated co-treated with Hexachlorocyclohexane co-treated with Toxaphene co-treated with Chlordan] results in increased expression of C1QBP mRNA (PMID 37528559)
- [Aroclors co-treated with Hydrocarbons, Chlorinated co-treated with Hexachlorocyclohexane co-treated with Toxaphene co-treated with Chlordan] results in decreased expression of C6 mRNA (PMID 37528559)
- [Aroclors co-treated with Hydrocarbons, Chlorinated co-treated with Hexachlorocyclohexane co-treated with Toxaphene co-treated with Chlordan] results in increased expression of CALR mRNA (PMID 37528559)
- [Aroclors co-treated with Hydrocarbons, Chlorinated co-treated with Hexachlorocyclohexane co-treated with Toxaphene co-treated with Chlordan] results in increased expression of CALR3A mRNA (PMID 37528559)
- [Aroclors co-treated with Hydrocarbons, Chlorinated co-treated with Hexachlorocyclohexane co-treated with Toxaphene co-treated with Chlordan] results in increased expression of CALR3B mRNA (PMID 37528559)
- [Aroclors co-treated with Hydrocarbons, Chlorinated co-treated with Hexachlorocyclohexane co-treated with Toxaphene co-treated with Chlordan] results in increased expression of CANX mRNA (PMID 37528559)
- [Aroclors co-treated with Hydrocarbons, Chlorinated co-treated with Hexachlorocyclohexane co-treated with Toxaphene co-treated with Chlordan] results in increased expression of CAP2 mRNA (PMID 37528559)
- [Aroclors co-treated with Hydrocarbons, Chlorinated co-treated with Hexachlorocyclohexane co-treated with Toxaphene co-treated with Chlordan] results in increased expression of CARM1 mRNA (PMID 37528559)
- [Aroclors co-treated with Hydrocarbons, Chlorinated co-treated with Hexachlorocyclohexane co-treated with Toxaphene co-treated with Chlordan] results in increased expression of CARS1 mRNA (PMID 37528559)
- [Aroclors co-treated with Hydrocarbons, Chlorinated co-treated with Hexachlorocyclohexane co-treated with Toxaphene co-treated with Chlordan] results in decreased expression of CASPA mRNA (PMID 37528559)
- [Aroclors co-treated with Hydrocarbons, Chlorinated co-treated with Hexachlorocyclohexane co-treated with Toxaphene co-treated with Chlordan] results in increased expression of CCDC25 mRNA (PMID 37528559)
- [Aroclors co-treated with Hydrocarbons, Chlorinated co-treated with Hexachlorocyclohexane co-treated with Toxaphene co-treated with Chlordan] results in increased expression of CCDC43 mRNA (PMID 37528559)
- [Aroclors co-treated with Hydrocarbons, Chlorinated co-treated with Hexachlorocyclohexane co-treated with Toxaphene co-treated with Chlordan] results in decreased expression of CCNL1A mRNA (PMID 37528559)
- [Aroclors co-treated with Hydrocarbons, Chlorinated co-treated with Hexachlorocyclohexane co-treated with Toxaphene co-treated with Chlordan] results in increased expression of CCT2 mRNA (PMID 37528559)
- [Aroclors co-treated with Hydrocarbons, Chlorinated co-treated with Hexachlorocyclohexane co-treated with Toxaphene co-treated with Chlordan] results in increased expression of CCT6A mRNA (PMID 37528559)
- [Aroclors co-treated with Hydrocarbons, Chlorinated co-treated with Hexachlorocyclohexane co-treated with Toxaphene co-treated with Chlordan] results in increased expression of CCT8 mRNA (PMID 37528559)
- [Aroclors co-treated with Hydrocarbons, Chlorinated co-treated with Hexachlorocyclohexane co-treated with Toxaphene co-treated with Chlordan] results in increased expression of CELA1 mRNA (PMID 37528559)
- [Aroclors co-treated with Hydrocarbons, Chlorinated co-treated with Hexachlorocyclohexane co-treated with Toxaphene co-treated with Chlordan] results in decreased expression of CFAP410 mRNA (PMID 37528559)
- [Aroclors co-treated with Hydrocarbons, Chlorinated co-treated with Hexachlorocyclohexane co-treated with Toxaphene co-treated with Chlordan] results in decreased expression of CGNL1 mRNA (PMID 37528559)
- [Aroclors co-treated with Hydrocarbons, Chlorinated co-treated with Hexachlorocyclohexane co-treated with Toxaphene co-treated with Chlordan] results in increased expression of CHKB mRNA (PMID 37528559)
- [Aroclors co-treated with Hydrocarbons, Chlorinated co-treated with Hexachlorocyclohexane co-treated with Toxaphene co-treated with Chlordan] results in decreased expression of CLASRP mRNA (PMID 37528559)
- [Aroclors co-treated with Hydrocarbons, Chlorinated co-treated with Hexachlorocyclohexane co-treated with Toxaphene co-treated with Chlordan] results in increased expression of CLGN mRNA (PMID 37528559)
- [Aroclors co-treated with Hydrocarbons, Chlorinated co-treated with Hexachlorocyclohexane co-treated with Toxaphene co-treated with Chlordan] results in decreased expression of CLK2A mRNA (PMID 37528559)
- [Aroclors co-treated with Hydrocarbons, Chlorinated co-treated with Hexachlorocyclohexane co-treated with Toxaphene co-treated with Chlordan] results in increased expression of CLPTM1L mRNA (PMID 37528559)
- [Aroclors co-treated with Hydrocarbons, Chlorinated co-treated with Hexachlorocyclohexane co-treated with Toxaphene co-treated with Chlordan] results in increased expression of CLTB mRNA (PMID 37528559)
- [Aroclors co-treated with Hydrocarbons, Chlorinated co-treated with Hexachlorocyclohexane co-treated with Toxaphene co-treated with Chlordan] results in increased expression of CMPK mRNA (PMID 37528559)
- [Aroclors co-treated with Hydrocarbons, Chlorinated co-treated with Hexachlorocyclohexane co-treated with Toxaphene co-treated with Chlordan] results in increased expression of COPB1 mRNA (PMID 37528559)
- [Aroclors co-treated with Hydrocarbons, Chlorinated co-treated with Hexachlorocyclohexane co-treated with Toxaphene co-treated with Chlordan] results in increased expression of COPB2 mRNA (PMID 37528559)
- [Aroclors co-treated with Hydrocarbons, Chlorinated co-treated with Hexachlorocyclohexane co-treated with Toxaphene co-treated with Chlordan] results in increased expression of CPA4 mRNA (PMID 37528559)
- [Aroclors co-treated with Hydrocarbons, Chlorinated co-treated with Hexachlorocyclohexane co-treated with Toxaphene co-treated with Chlordan] results in increased expression of CPA5 mRNA (PMID 37528559)
- [Aroclors co-treated with Hydrocarbons, Chlorinated co-treated with Hexachlorocyclohexane co-treated with Toxaphene co-treated with Chlordan] results in increased expression of CPB1 mRNA (PMID 37528559)
- [Aroclors co-treated with Hydrocarbons, Chlorinated co-treated with Hexachlorocyclohexane co-treated with Toxaphene co-treated with Chlordan] results in decreased expression of CPEB1B mRNA (PMID 37528559)
- [Aroclors co-treated with Hydrocarbons, Chlorinated co-treated with Hexachlorocyclohexane co-treated with Toxaphene co-treated with Chlordan] results in decreased expression of CPT1A2B mRNA (PMID 37528559)
- [Aroclors co-treated with Hydrocarbons, Chlorinated co-treated with Hexachlorocyclohexane co-treated with Toxaphene co-treated with Chlordan] results in increased expression of CRELD2 mRNA (PMID 37528559)
- [Aroclors co-treated with Hydrocarbons, Chlorinated co-treated with Hexachlorocyclohexane co-treated with Toxaphene co-treated with Chlordan] results in increased expression of CSNK1A1 mRNA (PMID 37528559)
- [Aroclors co-treated with Hydrocarbons, Chlorinated co-treated with Hexachlorocyclohexane co-treated with Toxaphene co-treated with Chlordan] results in increased expression of CTPS1B mRNA (PMID 37528559)
- [Aroclors co-treated with Hydrocarbons, Chlorinated co-treated with Hexachlorocyclohexane co-treated with Toxaphene co-treated with Chlordan] results in decreased expression of DAPL1 mRNA (PMID 37528559)
- [Aroclors co-treated with Hydrocarbons, Chlorinated co-treated with Hexachlorocyclohexane co-treated with Toxaphene co-treated with Chlordan] results in decreased expression of DCAF15 mRNA (PMID 37528559)
- [Aroclors co-treated with Hydrocarbons, Chlorinated co-treated with Hexachlorocyclohexane co-treated with Toxaphene co-treated with Chlordan] results in increased expression of DCTN2 mRNA (PMID 37528559)
- [Aroclors co-treated with Hydrocarbons, Chlorinated co-treated with Hexachlorocyclohexane co-treated with Toxaphene co-treated with Chlordan] results in decreased expression of DCXR mRNA (PMID 37528559)
- [Aroclors co-treated with Hydrocarbons, Chlorinated co-treated with Hexachlorocyclohexane co-treated with Toxaphene co-treated with Chlordan] results in increased expression of DDAH2 mRNA (PMID 37528559)
- [Aroclors co-treated with Hydrocarbons, Chlorinated co-treated with Hexachlorocyclohexane co-treated with Toxaphene co-treated with Chlordan] results in increased expression of DDX1 mRNA (PMID 37528559)
- [Aroclors co-treated with Hydrocarbons, Chlorinated co-treated with Hexachlorocyclohexane co-treated with Toxaphene co-treated with Chlordan] results in increased expression of DDX23 mRNA (PMID 37528559)
- [Aroclors co-treated with Hydrocarbons, Chlorinated co-treated with Hexachlorocyclohexane co-treated with Toxaphene co-treated with Chlordan] results in decreased expression of DDX42 mRNA (PMID 37528559)
- [Aroclors co-treated with Hydrocarbons, Chlorinated co-treated with Hexachlorocyclohexane co-treated with Toxaphene co-treated with Chlordan] results in decreased expression of DEPDC5 mRNA (PMID 37528559)
- [Aroclors co-treated with Hydrocarbons, Chlorinated co-treated with Hexachlorocyclohexane co-treated with Toxaphene co-treated with Chlordan] results in increased expression of DHRS11A mRNA (PMID 37528559)
- [Aroclors co-treated with Hydrocarbons, Chlorinated co-treated with Hexachlorocyclohexane co-treated with Toxaphene co-treated with Chlordan] results in increased expression of DIS3 mRNA (PMID 37528559)
- [Aroclors co-treated with Hydrocarbons, Chlorinated co-treated with Hexachlorocyclohexane co-treated with Toxaphene co-treated with Chlordan] results in increased expression of DNAJB11 mRNA (PMID 37528559)
- [Aroclors co-treated with Hydrocarbons, Chlorinated co-treated with Hexachlorocyclohexane co-treated with Toxaphene co-treated with Chlordan] results in increased expression of DNAJC11A mRNA (PMID 37528559)
- [Aroclors co-treated with Hydrocarbons, Chlorinated co-treated with Hexachlorocyclohexane co-treated with Toxaphene co-treated with Chlordan] results in decreased expression of DOCK10 mRNA (PMID 37528559)
- [Aroclors co-treated with Hydrocarbons, Chlorinated co-treated with Hexachlorocyclohexane co-treated with Toxaphene co-treated with Chlordan] results in decreased expression of DPEP2 mRNA (PMID 37528559)
- [Aroclors co-treated with Hydrocarbons, Chlorinated co-treated with Hexachlorocyclohexane co-treated with Toxaphene co-treated with Chlordan] results in increased expression of DYNC1H1 mRNA (PMID 37528559)
- [Aroclors co-treated with Hydrocarbons, Chlorinated co-treated with Hexachlorocyclohexane co-treated with Toxaphene co-treated with Chlordan] results in increased expression of EBNA1BP2 mRNA (PMID 37528559)
- [Aroclors co-treated with Hydrocarbons, Chlorinated co-treated with Hexachlorocyclohexane co-treated with Toxaphene co-treated with Chlordan] results in increased expression of EDEM1 mRNA (PMID 37528559)
- [Aroclors co-treated with Hydrocarbons, Chlorinated co-treated with Hexachlorocyclohexane co-treated with Toxaphene co-treated with Chlordan] results in increased expression of EFTUD2 mRNA (PMID 37528559)
- [Aroclors co-treated with Hydrocarbons, Chlorinated co-treated with Hexachlorocyclohexane co-treated with Toxaphene co-treated with Chlordan] results in increased expression of EIF2S2 mRNA (PMID 37528559)
- [Aroclors co-treated with Hydrocarbons, Chlorinated co-treated with Hexachlorocyclohexane co-treated with Toxaphene co-treated with Chlordan] results in increased expression of EIF2S3 mRNA (PMID 37528559)
- [Aroclors co-treated with Hydrocarbons, Chlorinated co-treated with Hexachlorocyclohexane co-treated with Toxaphene co-treated with Chlordan] results in increased expression of EIF3BA mRNA (PMID 37528559)
- [Aroclors co-treated with Hydrocarbons, Chlorinated co-treated with Hexachlorocyclohexane co-treated with Toxaphene co-treated with Chlordan] results in increased expression of EIF3J mRNA (PMID 37528559)
- [Aroclors co-treated with Hydrocarbons, Chlorinated co-treated with Hexachlorocyclohexane co-treated with Toxaphene co-treated with Chlordan] results in increased expression of EIF4A1A mRNA (PMID 37528559)
- [Aroclors co-treated with Hydrocarbons, Chlorinated co-treated with Hexachlorocyclohexane co-treated with Toxaphene co-treated with Chlordan] results in increased expression of EIF4E1C mRNA (PMID 37528559)
- [Aroclors co-treated with Hydrocarbons, Chlorinated co-treated with Hexachlorocyclohexane co-treated with Toxaphene co-treated with Chlordan] results in increased expression of EIF4G1A mRNA (PMID 37528559)
- [Aroclors co-treated with Hydrocarbons, Chlorinated co-treated with Hexachlorocyclohexane co-treated with Toxaphene co-treated with Chlordan] results in increased expression of EIF6 mRNA (PMID 37528559)
- [Aroclors co-treated with Hydrocarbons, Chlorinated co-treated with Hexachlorocyclohexane co-treated with Toxaphene co-treated with Chlordan] results in increased expression of ELA2 mRNA (PMID 37528559)
- [Aroclors co-treated with Hydrocarbons, Chlorinated co-treated with Hexachlorocyclohexane co-treated with Toxaphene co-treated with Chlordan] results in increased expression of ELA3L mRNA (PMID 37528559)
- [Aroclors co-treated with Hydrocarbons, Chlorinated co-treated with Hexachlorocyclohexane co-treated with Toxaphene co-treated with Chlordan] results in increased expression of EMC1 mRNA (PMID 37528559)
- [Aroclors co-treated with Hydrocarbons, Chlorinated co-treated with Hexachlorocyclohexane co-treated with Toxaphene co-treated with Chlordan] results in increased expression of EML2 mRNA (PMID 37528559)
- [Aroclors co-treated with Hydrocarbons, Chlorinated co-treated with Hexachlorocyclohexane co-treated with Toxaphene co-treated with Chlordan] results in increased expression of ENPP6 mRNA (PMID 37528559)
- [Aroclors co-treated with Hydrocarbons, Chlorinated co-treated with Hexachlorocyclohexane co-treated with Toxaphene co-treated with Chlordan] results in increased expression of ERGIC3 mRNA (PMID 37528559)
- [Aroclors co-treated with Hydrocarbons, Chlorinated co-treated with Hexachlorocyclohexane co-treated with Toxaphene co-treated with Chlordan] results in increased expression of ERO1B mRNA (PMID 37528559)
- [Aroclors co-treated with Hydrocarbons, Chlorinated co-treated with Hexachlorocyclohexane co-treated with Toxaphene co-treated with Chlordan] results in increased expression of ERP44 mRNA (PMID 37528559)
- [Aroclors co-treated with Hydrocarbons, Chlorinated co-treated with Hexachlorocyclohexane co-treated with Toxaphene co-treated with Chlordan] results in decreased expression of ESRP2 mRNA (PMID 37528559)
- [Aroclors co-treated with Hydrocarbons, Chlorinated co-treated with Hexachlorocyclohexane co-treated with Toxaphene co-treated with Chlordan] results in decreased expression of FAM149B1 mRNA (PMID 37528559)
- [Aroclors co-treated with Hydrocarbons, Chlorinated co-treated with Hexachlorocyclohexane co-treated with Toxaphene co-treated with Chlordan] results in decreased expression of FAM184AA mRNA (PMID 37528559)
- [Aroclors co-treated with Hydrocarbons, Chlorinated co-treated with Hexachlorocyclohexane co-treated with Toxaphene co-treated with Chlordan] results in increased expression of FAM49AL mRNA (PMID 37528559)
- [Aroclors co-treated with Hydrocarbons, Chlorinated co-treated with Hexachlorocyclohexane co-treated with Toxaphene co-treated with Chlordan] results in increased expression of FAM98A mRNA (PMID 37528559)
- [Aroclors co-treated with Hydrocarbons, Chlorinated co-treated with Hexachlorocyclohexane co-treated with Toxaphene co-treated with Chlordan] results in increased expression of FARSA mRNA (PMID 37528559)
- [Aroclors co-treated with Hydrocarbons, Chlorinated co-treated with Hexachlorocyclohexane co-treated with Toxaphene co-treated with Chlordan] results in decreased expression of FBF1 mRNA (PMID 37528559)
- [Aroclors co-treated with Hydrocarbons, Chlorinated co-treated with Hexachlorocyclohexane co-treated with Toxaphene co-treated with Chlordan] results in increased expression of FBL mRNA (PMID 37528559)
- [Aroclors co-treated with Hydrocarbons, Chlorinated co-treated with Hexachlorocyclohexane co-treated with Toxaphene co-treated with Chlordan] results in decreased expression of FCHO1 mRNA (PMID 37528559)
- [Aroclors co-treated with Hydrocarbons, Chlorinated co-treated with Hexachlorocyclohexane co-treated with Toxaphene co-treated with Chlordan] results in increased expression of FGD4A mRNA (PMID 37528559)
- [Aroclors co-treated with Hydrocarbons, Chlorinated co-treated with Hexachlorocyclohexane co-treated with Toxaphene co-treated with Chlordan] results in decreased expression of FGFR1A mRNA (PMID 37528559)
- [Aroclors co-treated with Hydrocarbons, Chlorinated co-treated with Hexachlorocyclohexane co-treated with Toxaphene co-treated with Chlordan] results in decreased expression of FIRRM mRNA (PMID 37528559)
- [Aroclors co-treated with Hydrocarbons, Chlorinated co-treated with Hexachlorocyclohexane co-treated with Toxaphene co-treated with Chlordan] results in increased expression of FLOT1B mRNA (PMID 37528559)
- [Aroclors co-treated with Hydrocarbons, Chlorinated co-treated with Hexachlorocyclohexane co-treated with Toxaphene co-treated with Chlordan] results in increased expression of FMNL2A mRNA (PMID 37528559)
